GNAZ
Organism: Homo sapiens
Identifier: P19086
Protein name: Guanine nucleotide-binding protein G(z) subunit alpha

Regulation collected from pathway and interaction resources:
1. PRKCA (Protein kinase C alpha type) activates GNAZ [HPRD, PhosphoNetworks, PhosphoSite, SIGNOR, iPTMnet, phosphoELM; PMID 10531372, 7559455, 8429024, 9166747, 10686433]
2. PAK1 (Serine/threonine-protein kinase PAK 1) activates GNAZ [HPRD, PhosphoNetworks, PhosphoSite, SIGNOR, iPTMnet, phosphoELM; PMID 10531372, 7559455, 8429024, 9166747]
3. PRKCD (Protein kinase C delta type) acts on GNAZ [HPRD, HPRD-phos, PhosphoPoint, PhosphoSite, SIGNOR, iPTMnet, phosphoELM; PMID 7559455, 8429024, 9166747, 10531372]
4. ADORA1 (Adenosine receptor A1) activates GNAZ [HPRD, SIGNOR, SPIKE; PMID 9166747, 31160049, 16713569]
5. DRD2 (Dopamine receptor D2) activates GNAZ [CA1, Cui2007, HPRD, SIGNOR, Wang; PMID 10384262, 9166747, 31160049]
6. DRD5 (Dopamine receptor D5) activates GNAZ [HPRD, SIGNOR, SPIKE; PMID 9603210, 31160049, 16189514]
7. OPRK1 (Kappa-type opioid receptor) activates GNAZ [HINT, SIGNOR; PMID 37138078, 31160049]
8. ADORA2A (Adenosine receptor A2a) activates GNAZ [SIGNOR; PMID 31160049]
9. ADORA2B (Adenosine receptor A2b) activates GNAZ [SIGNOR; PMID 31160049]
10. ADRA2A (Alpha-2A adrenergic receptor) activates GNAZ [SIGNOR; PMID 31160049]
11. ADRA2B (Alpha-2B adrenergic receptor) activates GNAZ [SIGNOR; PMID 31160049]
12. ADRA2C (Alpha-2C adrenergic receptor) activates GNAZ [SIGNOR; PMID 31160049]
13. CHRM5 (Muscarinic acetylcholine receptor M5) activates GNAZ [SIGNOR; PMID 31160049]
14. CNR1 (Cannabinoid receptor 1) activates GNAZ [SIGNOR; PMID 31160049]
15. CNR2 (Cannabinoid receptor 2) activates GNAZ [SIGNOR; PMID 31160049]
16. CYSLTR2 (Cysteinyl leukotriene receptor 2) activates GNAZ [SIGNOR; PMID 31160049]
17. DRD1 (Dopamine receptor D1) activates GNAZ [SIGNOR; PMID 31160049]
18. DRD3 (Dopamine receptor D3) activates GNAZ [SIGNOR; PMID 31160049]
19. DRD4 (Dopamine receptor D4) activates GNAZ [SIGNOR; PMID 31160049]
20. EDNRA (Endothelin-1 receptor) activates GNAZ [SIGNOR; PMID 31160049]
21. EDNRB (Endothelin receptor type B) activates GNAZ [SIGNOR; PMID 31160049]
22. F2R (Proteinase-activated receptor 1) activates GNAZ [SIGNOR; PMID 31160049]
23. F2RL1 (Proteinase-activated receptor 2) activates GNAZ [SIGNOR; PMID 31160049]
24. F2RL3 (Proteinase-activated receptor 4) activates GNAZ [SIGNOR; PMID 31160049]
25. FFAR4 (Free fatty acid receptor 4) activates GNAZ [SIGNOR; PMID 31160049]
26. GALR3 (Galanin receptor type 3) activates GNAZ [SIGNOR; PMID 31160049]
27. GHSR (Growth hormone secretagogue receptor type 1) activates GNAZ [SIGNOR; PMID 31160049]
28. GPR119 (Glucose-dependent insulinotropic receptor) activates GNAZ [SIGNOR; PMID 31160049]
29. GPR132 (Probable G protein-coupled receptor 132) activates GNAZ [SIGNOR; PMID 31160049]
30. GPR183 (G protein-coupled receptor 183) activates GNAZ [SIGNOR; PMID 31160049]
31. GPR35 (G protein-coupled receptor 35) activates GNAZ [SIGNOR; PMID 31160049]
32. GPR84 (G protein-coupled receptor 84) activates GNAZ [SIGNOR; PMID 31160049]
33. GRPR (Gastrin-releasing peptide receptor) activates GNAZ [SIGNOR; PMID 31160049]
34. HCRTR1 (Orexin/Hypocretin receptor type 1) activates GNAZ [SIGNOR; PMID 31160049]
35. HCRTR2 (Orexin receptor type 2) activates GNAZ [SIGNOR; PMID 31160049]
36. HRH1 (Histamine H1 receptor) activates GNAZ [SIGNOR; PMID 31160049]
37. HRH2 (Histamine H2 receptor) activates GNAZ [SIGNOR; PMID 31160049]
38. HTR1A (5-hydroxytryptamine receptor 1A) activates GNAZ [CA1, Cui2007, Wang; PMID 9407078]
39. HTR1B (5-hydroxytryptamine receptor 1B) activates GNAZ [SIGNOR; PMID 31160049]
40. HTR1D (5-hydroxytryptamine receptor 1D) activates GNAZ [SIGNOR; PMID 31160049]
41. HTR1E (5-hydroxytryptamine receptor 1E) activates GNAZ [SIGNOR; PMID 31160049]
42. HTR2A (5-hydroxytryptamine receptor 2A) activates GNAZ [SIGNOR; PMID 31160049]
43. HTR2B (5-hydroxytryptamine receptor 2B) activates GNAZ [SIGNOR; PMID 31160049]
44. HTR2C (5-hydroxytryptamine receptor 2C) activates GNAZ [SIGNOR; PMID 31160049]
45. HTR4 (5-hydroxytryptamine receptor 4) activates GNAZ [SIGNOR; PMID 31160049]
46. HTR6 (5-hydroxytryptamine receptor 6) activates GNAZ [SIGNOR; PMID 31160049]
47. HTR7 (5-hydroxytryptamine receptor 7) activates GNAZ [SIGNOR; PMID 31160049]
48. LPAR2 (Lysophosphatidic acid receptor 2) activates GNAZ [SIGNOR; PMID 31160049]
49. LPAR3 (Lysophosphatidic acid receptor 3) activates GNAZ [SIGNOR; PMID 31160049]
50. LPAR4 (Lysophosphatidic acid receptor 4) activates GNAZ [SIGNOR; PMID 31160049]
51. LPAR5 (Lysophosphatidic acid receptor 5) activates GNAZ [SIGNOR; PMID 31160049]
52. LPAR6 (Lysophosphatidic acid receptor 6) activates GNAZ [SIGNOR; PMID 31160049]
53. MC3R (Melanocortin receptor 3) activates GNAZ [SIGNOR; PMID 31160049]
54. MC4R (Melanocortin receptor 4) activates GNAZ [SIGNOR; PMID 31160049]
55. MC5R (Melanocortin receptor 5) activates GNAZ [SIGNOR; PMID 31160049]
56. MRGPRX1 (Mas-related G protein-coupled receptor member X1) activates GNAZ [SIGNOR; PMID 31160049]
57. MRGPRX2 (Mas-related G protein-coupled receptor member X2) activates GNAZ [SIGNOR; PMID 31160049]
58. MTNR1A (Melatonin receptor type 1A) activates GNAZ [SIGNOR; PMID 31160049]
59. MTNR1B (Melatonin receptor type 1B) activates GNAZ [SIGNOR; PMID 31160049]
60. NMBR (Neuromedin-B receptor) activates GNAZ [SIGNOR; PMID 31160049]
61. NMUR2 (Neuromedin-U receptor 2) activates GNAZ [SIGNOR; PMID 31160049]
62. NPFFR1 (Neuropeptide FF receptor 1) activates GNAZ [SIGNOR; PMID 31160049]
63. NPFFR2 (Neuropeptide FF receptor 2) activates GNAZ [SIGNOR; PMID 31160049]
64. OPRL1 (Nociceptin receptor) activates GNAZ [SIGNOR; PMID 31160049]
65. OPRM1 (Mu-type opioid receptor) activates GNAZ [SIGNOR; PMID 31160049]
66. OXGR1 (2-oxoglutarate receptor 1) activates GNAZ [SIGNOR; PMID 31160049]
67. P2RY1 (P2Y purinoceptor 1) activates GNAZ [SIGNOR; PMID 31160049]
68. P2RY10 (Putative P2Y purinoceptor 10) activates GNAZ [SIGNOR; PMID 31160049]
69. P2RY11 (P2Y purinoceptor 11) activates GNAZ [SIGNOR; PMID 31160049]
70. P2RY12 (P2Y purinoceptor 12) activates GNAZ [SIGNOR; PMID 31160049]
71. P2RY14 (P2Y purinoceptor 14) activates GNAZ [SIGNOR; PMID 31160049]
72. P2RY4 (P2Y purinoceptor 4) activates GNAZ [SIGNOR; PMID 31160049]
73. P2RY6 (P2Y purinoceptor 6) activates GNAZ [SIGNOR; PMID 31160049]
74. PTAFR (Platelet-activating factor receptor) activates GNAZ [SIGNOR; PMID 31160049]
75. PTGER3 (Prostaglandin E2 receptor EP3 subtype) activates GNAZ [SIGNOR; PMID 31160049]
76. RAP1GAP (Rap1 GTPase-activating protein 1) inhibits GNAZ [HPRD, SIGNOR; PMID 10593970]
77. S1PR1 (Sphingosine 1-phosphate receptor 1) activates GNAZ [SIGNOR, Wang; PMID 31160049]
78. S1PR2 (Sphingosine 1-phosphate receptor 2) activates GNAZ [SIGNOR, Wang; PMID 31160049]
79. S1PR3 (Sphingosine 1-phosphate receptor 3) activates GNAZ [SIGNOR, Wang; PMID 31160049]
80. SYN1 (Synapsin-1) inhibits GNAZ [CA1, Cui2007, Wang; PMID 14557263]
81. TACR1 (Substance-P receptor) activates GNAZ [SIGNOR; PMID 31160049]
82. UTS2R (Urotensin-2 receptor) activates GNAZ [SIGNOR; PMID 31160049]
83. Signalling regulators without a cited paper, each activates GNAZ: AR, CXCL12, CXCR3, CXCR4, GNAS, LPAR1, PF4, SMO [Wang]
84. Signalling regulators without a cited paper, each acts on GNAZ: PRKCB, PRKCE, PRKCG [HPRD, PhosphoSite, phosphoELM]
85. ZNF263 (Zinc finger protein 263) regulates transcription of GNAZ [ENCODE-proximal, PAZAR, ReMap, DoRothEA confidence B; PMID 19887448]
86. Phosphorylation at Ser16 by PRKCA [HPRD, KEA, PhosphoNetworks, PhosphoSite, SIGNOR, phosphoELM; PMID 10531372, 7559455, 8429024, 9166747]; PAK1 [HPRD, KEA, PhosphoNetworks, PhosphoSite, SIGNOR, phosphoELM; PMID 10531372, 7559455, 8429024, 9166747]; PRKCD [HPRD, KEA, PhosphoSite, phosphoELM; PMID 7559455, 8429024, 9166747, 10531372]; PRKCB [HPRD, PhosphoSite, phosphoELM]; PRKCG [HPRD, PhosphoSite, phosphoELM]; PRKCE [HPRD, PhosphoSite, phosphoELM]
87. Phosphorylation at Ser27 by PRKCA [HPRD, KEA, PhosphoNetworks, PhosphoSite, SIGNOR, phosphoELM; PMID 10531372, 7559455, 8429024, 9166747]; PRKCD [HPRD, KEA, PhosphoSite, SIGNOR, phosphoELM; PMID 7559455, 8429024, 9166747, 10531372]; PRKCB [HPRD, PhosphoSite, phosphoELM]; PRKCG [HPRD, PhosphoSite, phosphoELM]; PRKCE [HPRD, PhosphoSite, phosphoELM]
88. Binding partners, no direction known: EYA2 [HPRD, Lit-BM-17, SPIKE; PMID 10906137, 16189514]; GNAZ [HINT, HPRD; PMID 9748279]; GNB1 [HINT, Wang; PMID 37138078]; RGS10 [HPRD, SPIKE; PMID 8774883, 16189514]; RGS19 [HINT, HPRD, Lit-BM-17; PMID 10906137, 8986788]; RGS20 [BioGRID, HINT, HPRD, SPIKE; PMID 12414994, 9748279, 12379657, 15488169, 16189514]; RGS7 [HPRD, SPIKE; PMID 10092682, 16189514]

Intercellular roles and location: intracellular
NetPath pathways: Corticotropin-releasing hormone (CRH)